MNXR158173: 3-oxoacyl-[acyl-carrier-protein] reductase (n-C16:0)

Reaction: R-3-hydroxypalmitoyl-acyl-carrierprotein- (MNXM1091823) + NADP(+) (MNXM5) = 3-oxohexadecanoyl-acp (MNXM1091927) + NADPH (MNXM738702)
Not balanced or not checked.
Compounds:
- R-3-hydroxypalmitoyl-acyl-carrierprotein- (MNXM1091823; biggM:3hpaACP)
- NADP(+) (MNXM5; chebi:58349), C21H25N7O17P3, charge -3, SMILES NC(=O)C1=CC=C[N+]([C@@H]2O[C@H](COP(=O)([O-])OP(=O)([O-])OC[C@H]3O[C@@H](N4C=NC5=C4N=CN=C5N)[C@H](OP(=O)([O-])[O-])[C@@H]3O)[C@@H](O)[C@H]2O)=C1
- 3-oxohexadecanoyl-acp (MNXM1091927; biggM:3oxhdACP)
- NADPH (MNXM738702; chebi:57783), C21H26N7O17P3, charge -4, SMILES NC(=O)C1=CN([C@@H]2O[C@H](COP(=O)([O-])OP(=O)([O-])OC[C@H]3O[C@@H](N4C=NC5=C4N=CN=C5N)[C@H](OP(=O)([O-])[O-])[C@@H]3O)[C@@H](O)[C@H]2O)C=CC1

The same reaction in each source database:
- BiGG 3OAR160_2 (3-oxoacyl-[acyl-carrier-protein] reductase (n-C16:0)): H+ + Nicotinamide adenine dinucleotide phosphate - reduced + 3-oxohexadecanoyl-acp = Nicotinamide adenine dinucleotide phosphate + R-3-hydroxypalmitoyl-acyl-carrierprotein-
- BiGG HHDR7m ((3R)-3-Hydroxypalmitoyl-[acyl-carrier-protein]:NADP+ oxidoreductase): Nicotinamide adenine dinucleotide phosphate + R-3-hydroxypalmitoyl-acyl-carrierprotein- = H+ + Nicotinamide adenine dinucleotide phosphate - reduced + 3-oxohexadecanoyl-acp
